Operon: sucC to topA operon
Species: Bacillus subtilis 168
Database: SubtiWiki

Genes in order:
1. sucC (BSU_16090): succinyl-CoA synthetase (beta subunit)
2. sucD (BSU_16100): succinyl-CoA synthetase (alpha subunit)
3. dprA (BSU_16110): recombination mediator protein
4. topA (BSU_16120): DNA topoisomerase I

Repressed by: ccpA
Translation inhibition: roxS
